Vmn2r83 (MGI:MGI:3644559)
Organism: Mus musculus
Type: Gene Ontology causal activity model

Annotated activities:
- Vmn2r83 has G protein-coupled olfactory receptor activity; occurs in vomeronasal sensory neuron [PMID 29465786]
- Vmn2r83 acts causally upstream of or within neuron differentiation (occurs in vomeronasal sensory neuron) [PMID 29465786]